1-Hydroxymenth-8-en-2-one (cpd18002) in ModelSEED biochemistry

formula C10H16O2, charge 0; SMILES C=C(C)C1CCC(C)(O)C(=O)C1; InChIKey JEQLRDRDFLXSHY-UHFFFAOYSA-N

Synonyms: 1-Hydroxy-p-Menth-8-en-2-one; 1-Hydroxy-p-menth-8-en-2-one; 1-hydroxy-p-menth-8-en-2-one; 1-hydroxylimonen-2-one; 2-Hydroxy-2-methyl-5-(1-methylethenyl)cyclohexanone; 2-hydroxy-2-methyl-5-(prop-1-en-2-yl)cyclohexanone; 2-hydroxy-5-isopropenyl-2-methylcyclohexanone

KEGG C18019; ChEBI 50246

Formed in:
- NAD + Menth-8-ene-1,2-diol <=> NADH + H+ + 1-Hydroxymenth-8-en-2-one (rxn14363, EC 1.1.1.297)
Consumed in:
- NADPH + O2 + H+ + 1-Hydroxymenth-8-en-2-one => H2O + NADP + 3-Isopropenyl-4H-hexano-lactones (rxn53367)
- NADPH + O2 + 1-Hydroxymenth-8-en-2-one => H2O + NADP + 3-Isopropenyl-6-oxoheptanoates (rxn53807)